Salicylate biosynthesis: steps and enzymes across species

Class: Siderophore biosynthesis. Curated in 2 organisms.

Members:
- Isochorismate synthase 1, chloroplastic (EC 5.4.4.2), 1 protein: chorismate = isochorismate
- Isochorismate synthase 2, chloroplastic (EC 5.4.4.2), 1 protein: chorismate = isochorismate
- Salicylate biosynthesis isochorismate synthase (EC 5.4.4.2), 1 protein: chorismate = isochorismate
- Isochorismate pyruvate lyase (EC 4.2.99.21, 5.4.99.5), 1 protein: isochorismate = salicylate + pyruvate; chorismate = prephenate
